Pathway: polypeptide chain elongation
Organism: Bacillus licheniformis (strain ATCC 14580 / DSM 13 / JCM 2505 / CCUG 7422 / NBRC 12200 / NCIMB 9375 / NCTC 10341 / NRRL NRS-1264 / Gibson 46)

Class: Protein biosynthesis

Member: Elongation factor P, gene efp (BLi02616), UniProt Q65HH4
  Location: Cytoplasm
  Function: Involved in peptide bond synthesis. Stimulates efficient translation and peptide-bond synthesis on native or reconstituted 70S ribosomes in vitro. Probably functions indirectly by altering the affinity of the ribosome for aminoacyl-tRNA, thus increasing their reactivity as acceptors for peptidyl transferase.
  Evidence for the pathway: by sequence model
